Organism: Homo sapiens
Source: PhosphoSitePlus regulatory sites

Modified sites with a known effect (2):
- S303 phosphorylation: VITNRRKsGKYKKVE | function: protein conformation; phosphorylation | process: carcinogenesis, induced; cell growth, induced; cytoskeletal reorganization | PMID 25981199; 35132180
- S322 phosphorylation: GELRKEPsL______ | function: protein degradation; molecular association, regulation; intracellular localization; phosphorylation | process: carcinogenesis, induced; cell growth, induced; cell motility, induced; cytoskeletal reorganization; transcription, altered; signaling pathway regulation | protein binding: Claudin-7 (disrupted) | note: induces STAT3 phosphorylation, regulates ?-catenin signaling | PMID 31177095; 35132180; 37380081

Protein: TACSTD2 (tumor associated calcium signal transducer 2)
Protein type: Membrane protein, integral; Receptor, misc.
UniProt: P09758
